Organism: Homo sapiens

Regulation collected from pathway and interaction resources:
- DNMT3L (Inactive DNA (cytosine-5)-methyltransferase DNMT3L) activates [this gene product] [DIP, HINT, HPRD, IntAct, Lit-BM-17, Wang; PMID 25383530, 12777184, 15105426, 15861382, 17687327, 17713477, 29414941, 32385248, 11934864]
- MYC (Myc proto-oncogene protein) activates [this gene product] [HPRD, SIGNOR, Wang; PMID 15616584, 19786833]
- CSNK2A1 (Casein kinase II subunit alpha) inhibits [this gene product] [PhosphoSite, SIGNOR; PMID 25066127]
- EHMT2 (Histone-lysine N-methyltransferase EHMT2) activates [this gene product] [SPIKE; PMID 19308066]
- MECOM (Histone-lysine N-methyltransferase MECOM) activates [this gene product] [SIGNOR; PMID 21695170]
- PLK1 (Serine/threonine-protein kinase PLK1) inhibits [this gene product] [SIGNOR, Sparser; PMID 34051063]
- TDG (G/T mismatch-specific thymine DNA glycosylase) inhibits [this gene product] [SPIKE; PMID 17175537]
- Signalling regulators without a cited paper, each activates [this gene product]: DYRK2, TBK1 [Wang]; STK17A [PhosphoNetworks, Wang]
- Signalling regulators without a cited paper, each acts on [this gene product]: MAPK1 [PhosphoSite]
- Signalling regulators without a cited paper, each inhibits [this gene product]: SALL3 [Wang]
- AR (Androgen receptor) regulates transcription of [this gene product] [HTRIdb; PMID 20610535]
- E2F1 (Transcription factor E2F1) represses transcription of [this gene product] [ExTRI, NTNU.Curated, PAZAR, DoRothEA confidence D; PMID 22733537]
- MDM2 (E3 ubiquitin-protein ligase Mdm2) induces transcription of [this gene product] [TRRUST; PMID 22733537]
- RB1 (Retinoblastoma-associated protein) represses transcription of [this gene product] [TRRUST; PMID 22733537]
- SALL3 (Sal-like protein 3) induces transcription of [this gene product] [TRRUST, DoRothEA confidence D; PMID 19139273]
- SP1 (Transcription factor Sp1) induces transcription of [this gene product] [ExTRI, TRRUST, DoRothEA confidence D; PMID 15362956]
- SP2 (Transcription factor Sp2) induces transcription of [this gene product] [TRRUST, DoRothEA confidence D; PMID 15362956]
- SP3 (Transcription factor Sp3) induces transcription of [this gene product] [ExTRI, TRRUST, DoRothEA confidence D; PMID 15362956]
- STAT5A (Signal transducer and activator of transcription 5A) induces transcription of [this gene product] [SIGNOR; PMID 26059451]
- WT1 (Wilms tumor protein) induces transcription of [this gene product] [GOA, SIGNOR, TRRUST, DoRothEA confidence D; PMID 23042785]
- hsa-miR-29b targets the mRNA of [this gene product] [miR2Disease, miRDeathDB, miRTarBase, miRecords, ncRDeathDB; PMID 17890317, 19211935, 20643754, 21266537, 23100393, 23179556, 25874772, 27832631]
- hsa-miR-29c targets the mRNA of [this gene product] [miR2Disease, miRTarBase, miRecords, ncRDeathDB; PMID 17890317, 20643754, 23516428, 25874772, 26453978]
- hsa-miR-29a-3p targets the mRNA of [this gene product] [miR2Disease, miRTarBase, miRecords, ncRDeathDB; PMID 17890317, 20643754, 32961441, 33717269]
- hsa-miR-143 targets the mRNA of [this gene product] [miR2Disease, miRTarBase, miRecords; PMID 19638978, 24218337, 33589600]
- hsa-miR-200b-3p targets the mRNA of [this gene product] [miRTarBase; PMID 23995857, 28345813]
- hsa-miR-200c targets the mRNA of [this gene product] [miRTarBase; PMID 23995857, 27498672]
- hsa-miR-30a-3p targets the mRNA of [this gene product] [miRTarBase; PMID 31695416, 31897176]
- hsa-miR-101-3p targets the mRNA of [this gene product] [miRTarBase; PMID 23124077]
- hsa-miR-145 targets the mRNA of [this gene product] [miRTarBase; PMID 33589600]
- hsa-miR-194-5p targets the mRNA of [this gene product] [miRTarBase; PMID 20979124]
- hsa-miR-29b-1-5p targets the mRNA of [this gene product] [miRDeathDB; PMID 17890317]
- hsa-miR-29b-2* targets the mRNA of [this gene product] [miRDeathDB; PMID 17890317]
- hsa-miR-30c targets the mRNA of [this gene product] [miRTarBase; PMID 32961441]
- hsa-miR-340-5p targets the mRNA of [this gene product] [miRTarBase; PMID 33589600]
- hsa-miR-603 targets the mRNA of [this gene product] [miRTarBase; PMID 35770296]
- Small molecules without a cited paper, each acts on [this gene product]: 11707110, 135565082, 23725625, 30323, 31703, 42890, 451668, 9444 [CancerDrugsDB]
- PTENP1 asRNAs acts on [this gene product] [lncrnadb; PMID 23435381]
- Phosphorylation at Ser255 by MAPK1 [PhosphoSite]
- Phosphorylation at Ser390 by CSNK2A1 [PhosphoSite, SIGNOR; PMID 25066127]
- Phosphorylation at Ser393 by PLK1 [SIGNOR, Sparser; PMID 34051063]; CSNK2A1 [PhosphoSite, SIGNOR; PMID 25066127]
- Binding partners, no direction known: DNMT3B [HINT, HPRD, IntAct; PMID 12145218, 32968275, 33961781]; EED [HPRD, SPIKE; PMID 16357870, 17145710]; EZH2 [HINT, HPRD, IntAct, SPIKE; PMID 16357870, 24074865, 17145710]; H3-3B [HINT, IntAct, Lit-BM-17; PMID 19834512, 25383530]; H3C3 [BioGRID, HINT, Lit-BM-17; PMID 19834512, 20223770, 26912663, 25281560]; HDAC1 [HPRD, SPIKE; PMID 11350943, 16682412]; MAX+MYC+ZMIZ1 [SPIKE; PMID 15616584]; MPHOSPH8 [HINT, Lit-BM-17; PMID 22086334]; PIAS1 [HINT, HPRD, Lit-BM-17; PMID 14752048, 22162396, 20966256]; PIAS2 [HINT, Lit-BM-17; PMID 14752048, 22162396]; PRMT5 [DIP, IntAct; PMID 19234465]; SETDB1 [HPRD, IntAct, SPIKE; PMID 16682412, 17145710, 17577629]; TCL1A [HINT, HuRI, IntAct; PMID 33961781, 25416956, 31515488, 32296183]; UBE2I [HINT, HPRD, SPIKE; PMID 14752048, 22162396, 16713569]; ZBTB17 [HPRD, Wang; PMID 15616584]; ZBTB18 [HINT, HPRD; PMID 11350943, 15616584]

Intercellular roles and location: intracellular, receptor
SIGNOR pathways: Acute Myeloid Leukemia

Target: DNMT3A
Identifier: Q9Y6K1
Protein name: DNA (cytosine-5)-methyltransferase 3A